Automatic matches of the figure's words to Homo sapiens gene names (unchecked): SMAD7, SMAD2, SMAD3, IL16
Automatic matches of the figure's words to Mus musculus gene names (unchecked): Smad7, Smad2, Smad3, Il16

Caption: Administration of IPA enhanced CCl4-induced liver fibrosis via activating HSCs and the TGF-β1/Smads signaling pathway. Moreover, IPA aggravated liver inflammation and increased hepatocytes apoptosis. Furthermore, IPA altered the structure of the flora and increased the diversity of intestinal microbes. There are issues not yet clear and need to be studied further: 1) Whether IPA affects the activity of cytochrome P450? 2) Whether the intra-abdominal inflammatory reaction induced by intraperitoneal CCl4 administration interacts with IPA administration? 3) Whether the result of enhanced liver fibrosis is related to the impact of IPA on intestinal flora? 4) How IPA acts on oxidative stress induced by CCl4? 5) How IPA affects bile acid metabolism? 6) How IPA affects lipid metabolism? CCl4, carbon tetrachloride; IPA, indole-3-propionate; HSCs, hepatic stellate cells; TGF-β, transforming growth factor-β.
Paper: Indole-3-propionic Acid-aggravated CCl4-induced Liver Fibrosis via the TGF-β1/Smads Signaling Pathway. Fei Liu, et al. J Clin Transl Hepatol. 2021 Dec 28;9(6):917-930. PMC8666369, F8
Pathway figure: IPA on CCl4-induced liver fibrosis
